# ZFAT (zinc finger and AT-hook domain containing)

Organism: Homo sapiens
Source: CollecTRI2
Regulator class: DNA-binding transcription factor
Content: signed links from curated resources and from text mining of abstracts (ExTRI2); counts in brackets are statements of an increase or a decrease

Activated targets (11):
- GATA1 (GATA binding protein 1): ExTRI2, GEREDB (2 up, 0 down); PMID 20660741
- CEBPA (CCAAT enhancer binding protein alpha): ExTRI2; PMID 33522619
- LMO2 (LIM domain only 2): ExTRI2 (2 up, 0 down); PMID 20660741
- IL6ST (interleukin 6 cytokine family signal transducer): ExTRI2; PMID 21225468
- TAL1 (TAL bHLH transcription factor 1, erythroid differentiation factor): ExTRI2, GEREDB (2 up, 0 down); PMID 20660741, 21225468
- ADIPOQ (adiponectin, C1Q and collagen domain containing): ExTRI2; PMID 33522619
- IL7R (interleukin 7 receptor): ExTRI2; PMID 26168481, 22828507
- IL2RA (interleukin 2 receptor subunit alpha): ExTRI2 (2 up, 0 down); PMID 22828507, 25075091
- TFRC (transferrin receptor): ExTRI2; PMID 31366551
- BRPF1 (bromodomain and PHD finger containing 1): ExTRI2; PMID 27591365
- BCL2 (BCL2 apoptosis regulator): ExTRI2; PMID 21225468

Repressed targets (2):
- FOXO1 (forkhead box O1): ExTRI2 (7 up, 2 down); PMID 26168481, 27226588
- GADD45A (growth arrest and DNA damage inducible alpha): ExTRI2; PMID 25169027

Targets with no sign in the literature, given a positive sign by the database's default rules (7):
- ATG13 (autophagy related 13): ExTRI2; PMID 33522619
- BRF1 (BRF1 general transcription factor IIIB subunit): ExTRI2; PMID 33522619
- MAPK14 (mitogen-activated protein kinase 14): ExTRI2; PMID 25169027
- MAPK8 (mitogen-activated protein kinase 8): ExTRI2; PMID 25169027
- PSMC3 (proteasome 26S subunit, ATPase 3): ExTRI2; PMID 33522619
- TIMM22 (translocase of inner mitochondrial membrane 22): ExTRI2; PMID 33522619
- ZFAT-AS1 (ZFAT antisense RNA 1): GEREDB; PMID 15294872
